A drug

## Properties
* Type: Cellular therapy product

## Efficacy
* Antineoplastic

## Targets
* A3GALT2

The drug described above: Tergenpumatucel-L (USAN)
KEGG drug D10429

## Classification
* Target-based classification of drugs > Enzymes > Transferases (EC2) > Hexosyltransferases > A3GALT2

## Comment
* Immunotherapy for the treatment of lung carcinoma

## Cross-references
* PubChem: 172232522
